GPI11 (SGD:S000002710)
Organism: Saccharomyces cerevisiae S288C
Type: Gene Ontology causal activity model

Annotated activities:
- GPI11 has mannose-ethanolamine phosphotransferase activity [mutant phenotype: PMID 10793139]
- GPI11 acts in GPI anchor biosynthetic process [mutant phenotype: PMID 10793139]
Other statements:
- GPI11 (located in endoplasmic reticulum) [high throughput direct assay: PMID 14562095]